NAD Metabolism in an organism that the file does not name
Subsystem of Published model iRS605_fixed, a genome-scale metabolic model of an organism that the file does not name. It holds 1 reaction.
The model file names no subsystems; reactions are grouped by the subsystem or pathway that their identifiers have in BiGG, VMH, KEGG or MetaCyc, so a group may be only a fragment of its pathway.

- L-Aspartate + H2O + O2 → Hydrogen peroxide + Ammonium + Oxaloacetate in the cytosol. L-aspartate oxidase, no gene assigned.